Pathway figure: Results of pathway analysis of metabolomics data
Paper: Serum Metabolomics Study of Papillary Thyroid Carcinoma Based on HPLC-Q-TOF-MS/MS. Yang Du, et al. Front Cell Dev Biol. 2021;9:593510. PMC7882692, F3
Text mining of the figure suggests these Homo sapiens genes: IMPACT

Caption: (A) Results of pathway analysis of metabolomics data. Pathway analysis based on “Kyoto Encyclopedia of Genes and Genomes” (KEGG).The color and size of each circle is based on p-values (yellow: higher p-values and red: lower p-values) and pathway impact values (the larger the circle the higher the impact score) calculated from the topological analysis, respectively. Pathways were considered significantly enriched if p < 0.05, impact >0.1 and number of metabolite hits in the pathway >1. PTC, papillary thyroid carcinoma. (B) The significantly enriched pathways involved in the pathogenesis of papillary thyroid carcinoma, including Aspartate metabolism, Glutamate metabolism, Urea cycle, and TCA cycle.
